PBRM1 (polybromo 1)
Signalling relations curated in SPIKE. Organism: Homo sapiens.

Member of: SWI/SNF (complex)
Upstream: ATR regulates (effect not stated) PBRM1 by phosphorylation. Stokes et al (Comb Lab) [Stokes 2007, PMID 18077418]
Upstream: ATM regulates (effect not stated) PBRM1 by phosphorylation [Matsuoka 2007, PMID 17525332]
Interacts with: ARID2 (IP) [PMID 15985610]; SMARCA4 [PMID 12368262]; ZNF512B (Y2H) [PMID 15231748]